Pathway figure: New Insights into Dietary Pterostilbene: Sources, Metabolism, and Health Promotion Effects
Paper: New Insights into Dietary Pterostilbene: Sources, Metabolism, and Health Promotion Effects. Sanjushree Nagarajan, et al. Molecules. 2022 Oct;27(19):6316. PMC9571692, F3

Caption: Anti-inflammatory pathway of pterostilbene: PTS mediates its anti-inflammatory effect mainly through the inhibition of the transcription factors NFκB and AP-1, which leads to the attenuation of downstream pro-inflammatory mediators, including TNF-α. Further, PTS also inhibits P38 mitogen-activated protein kinase (MAPK) signaling and prevents the induction of iNOS and COX-2.
